Reaction: 1,2-Diacyl-sn-glycerol (1,2-di-(11Z)-octadecenoyl, 18:1(11Z)/18:1(11Z)) (MNXM145577) + 1-Hexadecanoyl-2-(9Z-octadecenoyl)-sn-glycero-3-phosphate (MNXM739326) = Triacylglycerol (18:1(11Z)/18:1(11Z)/18:1(9Z)) (MNXM728165) + 1-hexadecanoyl-sn-glycerol 3-phosphate (MNXM732966)
Not balanced or not checked.

The same reaction in each source database:
- ModelSEED: 1-Hexadecanoyl-2-(9Z-octadecenoyl)-sn-glycero-3-phosphate + 1,2-Diacyl-sn-glycerol (1,2-di-(11Z)-octadecenoyl, 18:1(11Z)/18:1(11Z)) = 1-hexadecanoyl-sn-glycerol 3-phosphate + Triacylglycerol (18:1(11Z)/18:1(11Z)/18:1(9Z))

Names: phospholipid: diacylglycerol acyltransferase (18:1(9Z)); R_PLDAGAT18111Z18111Z1819Z1

Source identifiers: ModelSEED rxn35053
MetaNetX MNXR180811
